Relations of Homo sapiens STX6 in Comparative Toxicogenomics Database, through Pathway Commons
Pathway Commons computed the links between genes from records about chemicals. Many just mean that two genes share a chemical or a treatment in the cited papers.

STX6 has its expression controlled by INS [PMID 28628672].
STX6 is affected by (-)-demecolcine [PMID 23649840]; 3-isobutyl-1-methyl-7H-xanthine [PMID 28628672]; CGP 52608 [PMID 28238834]; FR900359 [PMID 37730182]; aflatoxin B1 [PMID 20106945, 22100608, 30157460]; benzo[a]pyrene [PMID 22228805, 27901495, 32234424]; benzo[a]pyrene diol epoxide I [PMID 26238291]; bisphenol A [PMID 28628672]; cadmium atom [PMID 35301059]; caffeine [PMID 35688186]; cisplatin [PMID 27392435]; cobalt dichloride [PMID 19376846]; copper(II) sulfate [PMID 19549813]; coumarin [PMID 35688186]; dexamethasone [PMID 28628672]; ethyl methanesulfonate [PMID 23649840]; formaldehyde [PMID 23649840, 27664576]; indometacin [PMID 28628672]; ivermectin [PMID 32959892]; kojic acid [PMID 16595896]; methyl methanesulfonate [PMID 23649840]; paracetamol [PMID 29067470]; pinosylvin [PMID 23333577]; urethane [PMID 28818685]; valproic acid [PMID 22083351, 23179753, 25979313, 29154799].
STX6 is affected by vanadyl sulfate [PMID 16330358].
STX6 is in a complex with RORA.